SEED subsystem: Archease

Protein of unknown function. Probably named by universal distribution in Archaea (I can't help it if they can't spell).

Distibution in the subsystem from PSI-BLAST.

There are hints of clustering with "Protein RtcB".

Functional speculations in:

Canaves. J. M. 2004. Predicted role for the archease protein family based on structural and
sequence analysis of TM1083 and MTH1598, two proteins structurally characterized through
structural genomics efforts. Proteins 56: 19-27.

###############################
LITERATURE